salicin biosynthesis

Source: MetaCyc pathway diagram

Processes:
1. 2 H+ + NADH + benzoate => benzaldehyde + H2O + NAD+
   catalysed by: 4-hydroxybenzaldehyde dehydrogenase; benzaldehyde dehydrogenase / benzaldehyde oxidase (inhibited by Cu2+); NtnC; benzaldehyde dehydrogenase (inhibited by benzaldehyde [mitochondrion]); XylC
2. benzaldehyde => salicylaldehyde
3. salicylaldehyde + A(H2) => salicyl alcohol + A
4. benzaldehyde + H+ + NADH => NAD+ + benzyl alcohol
   catalysed by: XylB (needs or is activated by Zn2+) (inhibited by N-ethylmaleimide, NADH)
5. benzyl alcohol => salicyl alcohol
6. UDP-α-D-glucose + salicyl alcohol => salicin + H+ + UDP

Identifier: PWY-6766
